One subsystem of Koduru2022 - Lactobacillus fermentum ATCC 14931 (BioModels MODEL2210190004), a genome-scale metabolic model of Limosilactobacillus fermentum ATCC 14931: 11 reactions and 14 genes.

- H2O + O Phospho 4 hydroxy L threonine -> 4-Hydroxy-L-threonine + Phosphate in the cytoplasm. threonine synthase (EC 4.2.3.1), encoded by COBRAProtein42 [HMPREF0511_RS06150].
- ATP + L-Homoserine -> ADP + H+ + O-Phospho-L-homoserine in the cytoplasm. homoserine kinase (EC 2.7.1.39), encoded by COBRAProtein300 [HMPREF0511_RS06140].
- H2O + O-Phospho-L-homoserine -> Phosphate + L-Threonine in the cytoplasm. threonine synthase (EC 4.2.3.1), encoded by COBRAProtein42 [HMPREF0511_RS06150].
- L-Threonine <-> Acetaldehyde + Glycine in the cytoplasm. threonine aldolase (EC 4.1.2.5), encoded by COBRAProtein236 [HMPREF0511_RS04520].
- NAD+ + L-Threonine -> L-2-Amino-3-oxobutanoate + 2 H+ + NADH in the cytoplasm. L-threonine dehydrogenase (EC 1.1.1.103), encoded by COBRAProtein125 [HMPREF0511_RS03145] or COBRAProtein560 [HMPREF0511_RS05435].
- 3-Phospho-D-glycerate + NAD+ -> 3-Phosphohydroxypyruvate + H+ + NADH in the cytoplasm. phosphoglycerate dehydrogenase (EC 1.1.1.95), encoded by COBRAProtein388 [HMPREF0511_RS01980] or COBRAProtein390 [HMPREF0511_RS07595] or COBRAProtein389 [HMPREF0511_RS03020].
- 3-Phosphohydroxypyruvate + L-Glutamate -> 2-Oxoglutarate + O-Phospho-L-serine in the cytoplasm. phosphoserine transaminase (EC 2.6.1.52), encoded by COBRAProtein437 [HMPREF0511_RS01985].
- L-Serine -> Ammonium + Pyruvate in the cytoplasm. L-serine deaminase (EC 4.3.1.17), encoded by COBRAProtein462 [HMPREF0511_RS02345] and COBRAProtein461 [HMPREF0511_RS02340]. Closed in the default model.
- (2-Aminoethyl)phosphonate + Pyruvate -> L-Alanine + Phosphonoacetaldehyde in the cytoplasm. 2-aminoethylphosphonate-pyruvate transaminase (EC 2.6.1.37), encoded by COBRAProtein74 [HMPREF0511_RS07605].
- L-Homoserine -> 2-Oxobutanoate + Ammonium in the cytoplasm. L-homeserine ammonia-lyase (EC 4.4.1.1), encoded by COBRAProtein152 [HMPREF0511_RS05305].
- S aminomethyldihydrolipoamide + 5,6,7,8-Tetrahydrofolate -> Lipoamide + 5,10-Methylenetetrahydrofolate + Ammonia in the cytoplasm. S aminomethyldihydrolipoylprotein 6S tetrahydrofolate aminomethyltransferase ammonia forming (EC 2.1.2.10), encoded by COBRAProtein234 [HMPREF0511_RS03850].

Subsystem: Glycine, serine and threonine metabolism